MNXR101216: LPS2 18 2 18 2

Reaction: (9Z,12Z)-octadecadienoate + Mag hs 18 2 = Dag hs 18 2 18 2 + H2O
Not balanced or not checked.
Compounds:
- (9Z,12Z)-octadecadienoate (MNXM1108069; chebi:30245), C18H31O2, charge -1, SMILES CCCCC/C=C\C/C=C\CCCCCCCC(=O)[O-]
- Mag hs 18 2 (MNXM147504; biggM:mag_hs_18_2)
- Dag hs 18 2 18 2 (MNXM146139; biggM:dag_hs_18_2_18_2)
- H2O (WATER; mnx:WATER), H2O, charge 0, SMILES [H]O[H]

The same reaction in each source database:
- BiGG LPS2_18_2_18_2 (LPS2 18 2 18 2): H+ + Linoleic acid (all cis C18:2) n-6 + Mag hs 18 2[c] = H2O H2O + Dag hs 18 2 18 2[c]
